1,2-dicapryloyl-sn-glycerol (cpd23899) in ModelSEED biochemistry

formula C19H36O5, charge 0, mass 344.0; SMILES CCCCCCCC(=O)OC[C@H](CO)OC(=O)CCCCCCC; InChIKey ZQBULZYTDGUSSK-KRWDZBQOSA-N

Synonyms: (2S)-3-hydroxypropane-1,2-diyl dioctanoate; 1,2-dioctanoyl-sn-glycerol; 1,2-dioctanoylglycerol; 1,2-octanoyl-sn-diglyceride; sn-1,2-dioctanoylglycerol; D-alpha,beta-dicaprylin; DG(8:0/8:0/0:0); dicaprylglyceride

MetaCyc CPD-13470; ChEBI 76979

Formed in:
- H2O + Tricaprilin => H+ + octanoate + 1,2-dicapryloyl-sn-glycerol (rxn51105)
- H2O + 1,2-dioctanoyl-sn-glycero-3-phosphate => Phosphate + 1,2-dicapryloyl-sn-glycerol (rxn51616)
Consumed in:
- CDPcholine + 1,2-dicapryloyl-sn-glycerol <=> CMP + H+ + 1,2-dioctanoyl-sn-glycero-3-phosphocholine (rxn53662)